Class: enzyme

Members:
SMG1 nonsense mediated mRNA decay associated PI3K related kinase: SMG1 (SMG1 nonsense mediated mRNA decay associated PI3K related kinase)

Target family: SMG1 subfamily